Organism: Paracoccus denitrificans (strain Pd 1222)

Sub-pathway: UDP from UMP (UMPK route)
Step 1 of 1: Uridylate kinase, gene pyrH (Pden_3993), UniProt A1B965, EC 2.7.4.22
  UMP + ATP = UDP + ADP [RHEA:24400]
  Regulation: Allosterically activated by GTP. Inhibited by UTP.
  Location: Cytoplasm
  Evidence for the pathway: by sequence model

Sub-pathway: CTP from UDP
Step 2 of 2: CTP synthase, gene pyrG (Pden_3711), UniProt A1B8D4, EC 6.3.4.2
  UTP + L-glutamine + ATP + H2O = CTP + L-glutamate + ADP + phosphate + 2 H(+) [RHEA:26426]
  L-glutamine + H2O = L-glutamate + NH4(+) [RHEA:15889]
  UTP + NH4(+) + ATP = CTP + ADP + phosphate + 2 H(+) [RHEA:16597]
  Regulation: Allosterically activated by GTP, when glutamine is the substrate; GTP has no effect on the reaction when ammonia is the substrate. The allosteric effector GTP functions by stabilizing the protein conformation that binds the tetrahedral intermediate(s) formed during glutamine hydrolysis. Inhibited by the product CTP, via allosteric rather than competitive inhibition.
  Evidence for the pathway: by sequence model

Pathway: CTP biosynthesis via de novo pathway (pyrimidine metabolism) in Paracoccus denitrificans (strain Pd 1222).
